Text mining of the figure suggests these Homo sapiens genes: PKD1, CDKN2A, TRAF4, IFRD1, E2F1, TP53, FEN1, MCM5, POLI, MYB, MYBL2, TOP2A

Caption: Pathway analyses of A) tumor protein p53 (TP53) B) E2F transcription factor 1 (E2F1), and C) miRNA 124-1. These sub-networks were identified within the group of highly regulated transcripts. Red is indicative of an increase in mRNA abundance and blue is indicative of a decrease in mRNA abundance. 1200002N14Rik, damage-regulated autophagy modulator; CD59, CD59 molecule, complement regulatory protein; CDKN2A, cyclin-dependent kinase inhibitor 2A (melanoma, p16, inhibits CDK4); E2F1, E2F transcription factor 1; FEN1, flap structure-specific endonuclease 1; IFRD1, interferon-related developmental regulator 1; MCM5, minichromosome maintenance complex component 5; MYBL2, v-myb myeloblastosis viral oncogene homolog (avian)-like 2; PKD1, polycystic kidney disease 1 (autosomal dominant); POLI, polymerase (DNA directed) iota; PPP1R13B, protein phosphatase 1, regulatory (inhibitor) subunit 13B; TACSTD1, epithelial cell adhesion molecule; TOP2A, topoisomerase (DNA) II alpha 170kDa; TRAF4, TNF receptor-associated factor 4.
Paper: Transcriptional signature of progesterone-induced germinal vesicle breakdown in the fathead minnow ovary (Pimephales promelas). Natàlia Garcia-Reyero, et al. Gen Comp Endocrinol. ;192:159-169. PMC4349561, Figure 3
Pathway figure: Pathway analyses of A) tumor protein p53 (TP53) B) E2F transcription factor 1 (E2F1), and C) miRNA 124-1
